SPEN (spen homolog, transcriptional regulator (Drosophila))
Signalling relations curated in SPIKE. Organism: Homo sapiens.

Upstream: ATM regulates (effect not stated) SPEN by phosphorylation [Matsuoka 2007, PMID 17525332]
Interacts with: MSX2 (IP) [PMID 16713569]; RARA (IP) [PMID 16713569]; PLK1 (IP) [PMID 16713569]; GRB2 [PMID 17474147]; METAP1 (IP) [PMID 16713569]; SOX9 (IP) [PMID 16713569]; AHSA1 [PMID 17474147]; NCOR1 (IP) [PMID 16713569]; MTA2 (IP) [PMID 16713569]; PLCG1 [PMID 17474147]; CRK [PMID 17474147]; RBBP4 (IP) [PMID 16713569]; NDRG3 (IP) [PMID 16713569]; HDAC2 (IP) [PMID 16713569]; DLX5 (IP) [PMID 16713569]; NCK1 [PMID 17474147]; NCOR2 (IP) [PMID 16713569]; ATXN1 (IP) [PMID 16713569]; MBD3 (IP) [PMID 16713569]; RBPJ (IP) [PMID 12374742, 16713569]; BCL6 (Y2H) [PMID 17145710]; PIK3R1 [PMID 17474147]; HDAC1 (IP) [PMID 16713569]